Relations of Homo sapiens MIR4699 in Comparative Toxicogenomics Database, through Pathway Commons

MIR4699 is affected by chromium(6+) [PMID 35101437]; sodium arsenite [PMID 28972549].